EC 1.3.1.3: DELTA4-3-oxosteroid 5beta-reductase (BRENDA) (part 1 of 2)
Reaction: 17,21-dihydroxy-5beta-pregnane-3,11,20-trione + NADP+ = cortisone + NADPH + H+
Class: Oxidoreductases > Acting on the CH-CH group of donors > With NAD+ or NADP+ as acceptor
Synonyms: 3-oxo-DELTA4-steroid 5beta-reductase, 4,5beta-dihydrocortisone:NADP+ DELTA4-oxidoreductase, 5-beta-reductase, 5beta-POR, 5beta-red, AKR1D1, AKR1D4, aldo-keto reductase, aldo-keto reductase 1D1, aldoketo reductase 1D1, androstenedione 5beta-reductase, CARUB_v10005016mg, cortisone 5beta-reductase, cortisone beta-reductase, DELTA 4-5beta-reductase, DELTA4-3-ketosteroid 5beta-reductase, DELTA4-3-oxosteroid 5beta-reductase, DELTA4-hydrogenase, EC 1.3.1.23, EC 1.3.1.3, h5beta-red, h5beta-reductase, More, P5betaR, progesterone 5beta-reductase, reductase, cholestenone 5beta.-, reductase, cortisone DELTA4-5beta-, SRD5beta, St5betaR1, steroid 5beta-reductase, steroid 5beta.-reductase, testosterone 5-beta-reductase, testosterone 5beta-reductase
KEGG pathways: Primary bile acid biosynthesis; Steroid hormone biosynthesis
BRENDA pathways: bile acid biosynthesis, neutral pathway
MetaCyc pathways: bile acid biosynthesis, neutral pathway; digitoxigenin biosynthesis

Furuebisu, M.; Deguchi, S.; Okuda, K. Identification of cortisone 5beta-reductase as DELTA4-3-ketosteroid 5beta-reductase (1987), Biochim. Biophys. Acta, 912, 110-114.
Organisms: Rattus norvegicus
Protein: cortisone 5beta-reduction (EC 1.3.1.3) and androstenedione reduction (EC 1.3.1.23) are catalyzed by the same catalytic site of a single protein; cortisone 5beta-reductase and reduction of androstenedione (3-oxo-5beta-steroid:NADP+ DELTA4-oxidoreductase activity, EC 1.3.1.23) catalyzed by the same catalytic site of a single protein
Natural substrates and products: 4-androstene-3,17-dione + NADPH -> 5beta-androstan-3,17-dione + NADP+
Substrates and products: androst-4-en-3,17-dione + NADPH -> 5beta-androstan-3,17-dione + NADP+; cortisone + NADPH + H+ -> 5beta-17,21dihydroxy-pregnan-3,11,20-trione + NADP+
Cofactors: NADPH; NADPH (absolutely required)
Inhibitors (-): p-chloromercuribenzoate
KM: 0.0015 mM for cortisone; 0.0022 mM for 4-androstene-3,17-dione
Specific activity: 0.034 µmol/min/mg (purified enzyme, substrate cortisone); 0.0341 µmol/min/mg; 0.0354 µmol/min/mg (purified enzyme, substrate androstenedione)
Source tissue: liver
pH optimum: 7.4
Temperature optimum: 37 °C (assay at)
Thermal stability: 50 °C (60 s, 50% loss of activity)
Purification: cortisone 5beta-reduction (EC 1.3.1.3) and androstenedione reduction (EC 1.3.1.23) are catalyzed by the same catalytic site of a single protein
Names used: cortisone 5beta-reduction (EC 1.3.1.3) and androstenedione reduction (EC 1.3.1.23) are catalyzed by the same catalytic site of a single protein

Okuda, A.; Okuda, K. Purification and characterization of DELTA 4-3-ketosteroid 5beta-reductase (1984), J. Biol. Chem., 259, 7519-7524.
Organisms: Rattus norvegicus
Natural substrates and products: 4-androstene-3,17-dione + NADPH -> 5beta-androstan-3,17-dione + NADP+
Substrates and products: 7alpha,12alpha-dihydroxy-4-cholesten-3-one + NADPH -> 7alpha,12alpha-dihydroxy-5-beta-cholestan-3-one + NADP+; 7alpha-hydroxy-4-cholesten + NADPH -> 7alpha-hydroxy-5beta-cholestan-3-one + NADP+; 7alpha-hydroxy-4-cholesten-3-one + NADPH + H+ <=> 7alpha-hydroxy-5beta-cholestan-3-one + NADP+; cortisol + NADPH -> ?; cortisone + NADPH -> ?; NADH: no effect; progesterone + NADPH -> ?; testosterone + NADPH + H+ -> (5beta,17beta)-17-hydroxyandrostan-3-one + NADP+
Cofactors: NADH: no effect; NADPH
Inhibitors (-): p-chloromercuribenzoate
KM: 0.00219 mM for progesterone; 0.0024 mM for testosterone; 0.003 mM for NADPH; 0.00485 mM for 4-androstene-3,17-dione; 0.0091 mM for 7alpha-hydroxy-4-cholesten-3-one; 0.011 mM for cortisol; 0.0122 mM for 7alpha,12alpha-dihydroxy-4-cholesten-3-one; 0.0217 mM for cortisone
kcat: 0.00817 s-1 for cortisol; 0.01 s-1 for 7alpha-hydroxy-4-cholesten-3-one; 0.0128 s-1 for 7alpha,12alpha-dihydroxy-4-cholesten-3-one; 0.0208 s-1 for testosterone; 0.0302 s-1 for progesterone; 0.0337 s-1 for 4-androstene-3,17-dione; 0.0375 s-1 for cortisone
Specific activity: 0.01528 µmol/min/mg; 0.0153 µmol/min/mg (purified enzyme)
Source tissue: liver
Molecular weight: 37000 Da (SDS-PAGE, gel filtration)
pH optimum: 7.4 (7alpha-hydroxy-4-cholesten-3-one)
pH range: 5.8-8.2
Stability: highly labile in low buffer concentration; markedly stabilized in 20% glycerol
Purification: cortisone 5beta-reduction (EC 1.3.1.3) and androstenedione reduction (EC 1.3.1.23) are catalyzed by the same catalytic site of a single protein

Wilton, D.C. Is a Schiff base involved in the mechanism of the DELTA4-3-oxo steroid 5alpha- or 5beta-reductases from mammalian liver? (1976), Biochem. J., 155, 487-491.
Organisms: Rattus norvegicus
Reaction and mechanism: 5beta-cholestan-3-one + NADP+ = cholest-4-en-3-one + NADPH + H+ (mechanism, Schiff-base intermediate not involved)
Cofactors: NADPH
Source tissue: liver

Collins, W.; Cameron, E.H.D. Subcellular localization and properties of mouse adrenal C19-steroid 5beta-reductase (1975), Biochem. J., 147, 165-174.
Organisms: Mus musculus
Natural substrates and products: 4-androstene-3,17-dione + NADPH -> 5beta-androstan-3,17-dione + NADP+
Cofactors: NADPH
KM: 0.0022 mM for androst-4-ene-3,17-dione; 0.022 mM for androst-4-en-3,17-dione
Localisation: cytosol
Source tissue: adrenal gland
pH optimum: 6.5 (androst-4-ene-3,17-dione)

Forchielli, E.; Dorfmann, R.I. Separation of DELTA4-5alpha- and DELTA4-5beta-hydrogenases from rat liver homogenates (1956), J. Biol. Chem., 223, 443-448.
Organisms: Rattus norvegicus
Substrates and products: 11-deoxycortisol + NADPH -> ?; cortisol + NADPH -> ?; cortisone + NADPH -> ?
Cofactors: NADPH
Localisation: cytosol
Source tissue: liver

Nduaguba, J.C.; Clark, A.F. Steroid DELTA4-reductases of pig liver: partial purification of testosterone 5beta-reductase (1971), Can. J. Biochem., 49, 385-392.
Organisms: Sus scrofa
Substrates and products: cortisone + NADPH -> ?; testosterone + NADPH + H+ -> (5beta,17beta)-17-hydroxyandrostan-3-one + NADP+
Specific activity: 0.000167 µmol/min/mg (substrate testosterone); 13.1 µmol/min/mg (purified enzyme, substrate testosterone)
Localisation: cytosol; microsome
Source tissue: liver
Stability: 2-mercaptoethanol stabilizes during purification, 4°C
Storage: 4°C, rapid loss of activity, 2-mercaptoethanol stabilizes

Van Doorn, E.J.; Nduaguba, J.C.; Clark, A.F. Studies on partially purified pig liver steroid DELTA4-5beta-reductase activity (1973), Can. J. Biochem., 51, 1661-1668.
Organisms: Sus scrofa
Substrates and products: aldosterone + NADPH -> ?; enzyme reduces a variety of C19 and C21 steroids, highest activity with aldosterone; testosterone + NADPH + H+ -> (5beta,17beta)-17-hydroxyandrostan-3-one + NADP+
Inhibitors (-): 5beta-dihydrotestosterone (product inhibition); iodoacetate; N-ethylmaleimide; NADP+ (product inhibition); p-chloromercuribenzenesulfonate; p-chloromercuribenzoate
KM: 0.085 mM for NADPH
Localisation: cytosol
Source tissue: liver
Molecular weight: 25000-30000 Da (gel filtration)
pH optimum: 6.4 (Tris-maleate buffer)
pH range: 5.7-8 (pH 5.7: about 50% of activity maximum, pH 8.0: about 70% of activity maximum)
pH stability: 8 (4°C, 30 days, 25% loss of activity)
Storage: 4°C, 72 h, 0.05 M Tris-maleate buffer, pH 7.4-8.4, stable; 4°C, pH 8, 32 days, 25% loss of activity

Charbonneau, A.; The, V.L. Genomic organization of a human 5beta-reductase and its pseudogene and substrate selectivity of the expressed enzyme (2001), Biochim. Biophys. Acta, 1517, 228-235.
Organisms: Homo sapiens
Natural substrates and products: 17alpha-hydroxyprogesterone + NADPH -> ?; aldosterone + NADPH -> ? (low activity); corticosterone + NADPH + H+ -> ? (low activity); cortisol + NADPH -> ? (very low activity); progesterone + NADPH -> ?; testosterone + NADPH + H+ -> (5beta,17beta)-17-hydroxyandrostan-3-one + NADP+
Substrates and products: 4-androstene-3,17-dione + NADPH -> 5beta-androstan-3,17-dione + NADP+
Source tissue: liver
Cloning: expression in human HEK-293 cells; pseudogene found

Dauphin-Villemant, C.; Blais, C.; Lafont, R. Towards the elucidation of the ecdysteroid biosynthetic pathway (1998), Ann. N. Y. Acad. Sci., 839, 306-310.
Organisms: Pancrustacea
Natural substrates and products: enzyme is involved in the biosynthesis of ecdysteroids, catalyzes the 5beta-reduction of a 3-oxo-DELTA4-diketol to a 3-oxo-5beta-diketol
Localisation: cytosol
Source tissue: molting gland (specifically in crustaceans)
Names used: 3-oxo-DELTA4-steroid 5beta-reductase

Brown-Grant, K.; Forchielli, E.; Dorfman, R.I. The DELTA4-hydrogenases of guinea pig adrenal gland (1960), J. Biol. Chem., 235, 1317-1320.
Organisms: Cavia porcellus, Rattus norvegicus
Substrates and products: 11beta,17alpha,21-trihydroxy-pregn-4-en-3,20-dione + NADPH -> 11beta,17alpha,21-trihydroxypregnan-3,20-dione + NADP+ [Cavia porcellus, Rattus norvegicus]; 17alpha,21-dihydroxy-pregn-4-en-3,20-dione + NADPH -> 17alpha,21-dihydroxy-pregnan-3,20-dione + NADP+ [Cavia porcellus, Rattus norvegicus]; 17alpha-methylestr-4-en-3-one + NADPH -> 17alpha-methylestran-3-one + NADP+ [Cavia porcellus, Rattus norvegicus]; 17beta-hydroxyandrost-4-en-3-one + NADPH -> 17beta-hydroxy-5beta-androstan-3-one + NADP+ (trivial name testosterone) [Cavia porcellus, Rattus norvegicus]; 17beta-hydroxyestr-4-en-3-one + NADPH -> 17-hydroxyestran-3-one + NADP+ [Cavia porcellus, Rattus norvegicus]; androst-4-en-3,17-dione + NADPH -> 5beta-androstan-3,17-dione + NADP+ [Cavia porcellus, Rattus norvegicus]; cortisone + NADPH + H+ -> 5beta-17,21dihydroxy-pregnan-3,11,20-trione + NADP+ [Cavia porcellus, Rattus norvegicus]; deoxycorticosterone + NADPH -> pregnan-21-ol-3,20-dione + NADP+ [Cavia porcellus, Rattus norvegicus]; progesterone + NADPH + H+ -> pregnan-3,20-dione + NADP+ [Cavia porcellus, Rattus norvegicus]
Cofactors: NADPH (absolutely required) [Cavia porcellus, Rattus norvegicus]
Localisation: cytosol [Cavia porcellus]
Source tissue: adrenal gland [Cavia porcellus]
pH optimum: 5.5 [Cavia porcellus]

Tomkins, G.M. The enzymatic reduction of DELTA4-3-ketosteroids (1957), J. Biol. Chem., 225, 13-24.
Organisms: Bos taurus, Cavia porcellus, Columba sp., Oryctolagus cuniculus, Rattus norvegicus, Sus scrofa
Substrates and products: cortisone + NADPH + H+ -> 5beta-17,21dihydroxy-pregnan-3,11,20-trione + NADP+ [Cavia porcellus, Sus scrofa, Bos taurus, Oryctolagus cuniculus, Columba sp.]; cortisone + NADPH + H+ => 5beta-17,21dihydroxy-pregnan-3,11,20-trione + NADP+ (high substrate specificity) [Rattus norvegicus]
Cofactors: NADPH (absolutely required) [Cavia porcellus, Rattus norvegicus]
Inhibitors (-): p-Chloromercuribenzyl sulfonate (2 mM, complete inhibition, 50% inhibition in the presence of 10 mM glutathione) [Rattus norvegicus]
KM: 0.014 mM for NADPH [Rattus norvegicus]; 0.034 mM for cortisone [Rattus norvegicus]
Specific activity: 105 units/mg, 1 unit is defined as a change in optical density of 0.001 in 20 min [Rattus norvegicus]
Source tissue: liver [Rattus norvegicus]
pH optimum: 5.8 [Rattus norvegicus]
pH range: 5.2-8 (about 50% of activity maximum at pH 5.2 and 8) [Rattus norvegicus]
Thermal stability: 3 °C (complete loss of activity after 24 h) [Rattus norvegicus]
Stability: bovine serum albumin stabilizes [Rattus norvegicus]
Storage: -10°C, stable for 2-3 days [Rattus norvegicus]

Ozon, R.; Fouchet, C.; Perin, F. Transformation of testosterone into 17beta-hydroxy-5beta-androstan-3-one by Rana esculenta skeletal muscle (1974), Biochim. Biophys. Acta, 348, 425-437.
Organisms: Pelophylax lessonae
Substrates and products: 17beta-hydroxyandrost-4-en-3-one + NADPH -> 17beta-hydroxy-5beta-androstan-3-one + NADP+ (trivial name testosterone)
Cofactors: NADPH (absolutely required)
Inhibitors (-): 17beta-hydroxy-5alpha-androstan-3-one (0.01 mM, 57% inhibition); 17beta-hydroxy-5beta-androstan-3-one (0.01 mM, 28% inhibition); androstenedione (0.01 mM, 93% inhibition); Cu2+ (0.5 mM 66% inhibition); estradiol-17beta (0.01 mM, 29% inhibition); estrone (0.01 mM, 29% inhibition); Hg2+ (0.1 mM, 92% inhibition); p-chloromercuribenzoate (0.1 mM, 95% inhibition); progesterone (0.002 mM, 84% inhibition)
Ki: 0.00024 mM for progesterone
KM: 0.0016 mM for testosterone; 0.0052 mM for NADPH
Specific activity: 0.0000036 µmol/min/mg (testosterone reduction, enzyme activity in forelimb muscle)
Localisation: cytosol
Source tissue: forelimb muscle (male); skeletal muscle
pH optimum: 6
Temperature optimum: 37 °C
Purification: partial

Jez, J.M.; Penning, T.M. Engineering steroid 5beta-reductase activity into rat liver 3alpha-hydroxysteroid dehydrogenase (1998), Biochemistry, 37, 9695-9703.
Organisms: Rattus norvegicus
KM: 0.0022 mM for progesterone; 0.0023 mM for testosterone
kcat: 1.3 s-1 for testosterone; 1.8 s-1 for progesterone

Egerer-Sieber, C.; Herl, V.; Müller-Uri, F.; Kreis, W.; Muller, Y.A. Crystallization and preliminary crystallographic analysis of selenomethionine-labelled progesterone 5beta-reductase from Digitalis lanata Ehrh (2006), Acta Crystallogr. Sect. F, 62, 186-188.
Organisms: Digitalis lanata
Crystal structure: by the hanging-drop method, at 2.7 A resolution, crystals belong to space group P43212, contain a single 5beta-POR molecule in the asymmetric unit and tend to diffract anisotropically, identification of six out of eight possible Se-atom positions
Cloning: overproduced by the pQE expression system and transformed into Escherichia coli strain B834(DE3)
Purification: to homogeneity by Ni–NTA affinity chromatography
Application: inspection of the MAD-phased electron-density map shows that 5beta-POR is a Rossmann-type reductase and the quality of the map is such that it is anticipated that a complete atomic model of 5beta-POR may readily be built
Names used: 5beta-POR; progesterone 5beta-reductase

Gavidia, I.; Tarrio, R.; Rodriguez-Trelles, F.; Perez-Bermudez, P.; Ulrich Seitz, H. Plant progesterone 5beta-reductase is not homologous to the animal enzyme. Molecular evolutionary characterization of P5betaR from Digitalis purpurea (2007), Phytochemistry, 68, 853-864.
Organisms: Digitalis purpurea
Substrates and products: the recombinant enzyme catalyzes the stereospecific reduction of the delta4-double bond of several steroids with a 3-oxo,delta4,5 structure; progesterone + NADPH + H+ => 5beta-pregnane-3,20-dione + NADP+ (highest substrate specificity)
Cofactors: NADPH
KM: 0.0079 mM for NADPH; 0.0391 mM for progesterone
Source tissue: flower (maximally transcribed in mature flowers); leaf (maximally transcribed); root; stem (at the base of the rosette); vascular bundle (at the basal part of the leaf, lowest amount)
Subunits: x * 43963, sequence analysis, x * 43000, purified enzyme, SDSPAGE
Molecular weight: 43000 Da (x * 43963, sequence analysis, x * 43000, purified enzyme, SDSPAGE); 43963 Da (x * 43963, sequence analysis, x * 43000, purified enzyme, SDSPAGE)
Cloning: full-length P5betaR cDNA overexpressed in Escherichia coli as a fusion protein with MBP or His-tag
Purification: to apparent homogeneity by affinity chromatography
Application: P5betaR belongs to the short-chain dehydrogenase/reductase (SDR) superfamily, bearing no structural homology to its mammalian counterpart, which is a member of the aldo-keto reductase (AKR) superfamily
Names used: P5betaR; progesterone 5beta-reductase

Herl, V.; Fischer, G.; Müller-Uri, F.; Kreis, W. Molecular cloning and heterologous expression of progesterone 5beta-reductase from Digitalis lanata Ehrh. (2006), Phytochemistry, 67, 225-231.
Organisms: Digitalis lanata
Protein: Q6PQJ9
Substrates and products: 4-androstene-3,17-dione + NADPH -> 5beta-androstan-3,17-dione + NADP+; cortexone + NADPH -> 21-trihydroxy-5beta-pregnane-3,20-dione + NADP+; cortisol + NADPH -> 11beta,17,21-trihydroxy-5beta-pregnane-3,20-dione + NADP+; pregnenolone, 21-OH-pregenenolone and isoprogesterone are not accepted by recombinant 5beta-POR; progesterone + NADPH + H+ => 5beta-pregnane-3,20-dione + NADP+ (5alpha-pregnane-3,20-dione, the 5alpha-isomer of the pregnane-3,20-dione is not formed); testosterone + NADPH + H+ -> (5beta,17beta)-17-hydroxyandrostan-3-one + NADP+
Cofactors: NADPH (cannot be replaced by NADH)
KM: 0.008 mM for NADPH; 0.12 mM for progesterone; 0.228 mM for 4-androstene-3,17-dione; 0.291 mM for cortisol; 1.597 mM for cortexone
Source tissue: leaf
Subunits: x * 40000, SDS–PAGE
Molecular weight: 40000 Da (x * 40000, SDS–PAGE)
pH optimum: 7.8 (with progesterone as substrate)
Temperature optimum: 40 °C (with progesterone as substrate)
Cloning: Sph1/Sal1 5beta-POR fragment cloned into the pQE vector and transformed into Escherichia coli strain M15(pREP4)
Purification: by Ni-NTA affinity chromatography
Application: 5beta-POR is highly conserved within the genus Digitalis and the respective genes and proteins share considerable homology to putative progesterone reductases from other plant species
Names used: 5beta-POR; progesterone 5beta-reductase

Herl, V.; Fischer, G.; Bötsch, R.; Müller-Uri, F.; Kreis, W. Molecular cloning and expression of progesterone 5beta-reductase (5beta-POR) from Isoplexis canariensis (2006), Planta Med., 72, 1163-1165.
Organisms: Digitalis canariensis
Protein: Q078S6
Substrates and products: 4-androstene-3,17-dione + NADPH -> 5beta-androstan-3,17-dione + NADP+; cortexone + NADPH -> 21-trihydroxy-5beta-pregnane-3,20-dione + NADP+; cortisol + NADPH -> 11beta,17,21-trihydroxy-5beta-pregnane-3,20-dione + NADP+; progesterone + NADPH + H+ => 5beta-pregnane-3,20-dione + NADP+
Cofactors: NADPH
KM: 0.015 mM for NADPH; 0.215 mM for progesterone; 2.079 mM for cortisol; 2.193 mM for 4-androstene-3,17-dione; 2.373 mM for cortexone
Source tissue: leaf
Subunits: x * 45000, SDS–PAGE
Molecular weight: 45000 Da (x * 45000, SDS–PAGE)
pH optimum: 8.5
Temperature optimum: 45 °C
Cloning: SPHI /SALI IC5beta-POR fragment cloned into the pQE vector system and transformed into Escherichai coli strain M15(pREP4)
Purification: by Ni-NTA affinity chromatography
Application: significant homology to the putative progesterone 5beta-reductases isolated from other plant species, such as Digitalis lanata (ca. 98% identical) and Arabidopsis thaliana (ca. 69% identical)
Names used: 5beta-POR; EC 1.3.1.3 (related); progesterone 5beta-reductase

Faucher, F.; Cantin, L.; Luu-The, V.; Labrie, F.; Breton, R. The crystal structure of human DELTA4-3-ketosteroid 5beta-reductase defines the functional role of the residues of the catalytic tetrad in the steroid double bond reduction mechanism (2008), Biochemistry, 47, 8261-8270.
Organisms: Homo sapiens
Protein: AKR1D1 (P51857)
Reaction and mechanism: 17,21-dihydroxy-5beta-pregnane-3,11,20-trione + NADP+ = cortisone + NADPH + H+ (catalyzes the reduction of the DELTA4 double bond of DELTA4-3-ketosteroids, converting those steroids into 5beta-dihydro-3-ketosteroids)
Substrates and products: 7alpha,12beta-dihydroxy-4-cholesten-3-one + NADPH + H+ -> (5beta,7alpha,12beta)-7,12-dihydroxycholestan-3-one + NADP+; 7alpha-hydroxy-4-cholesten-3-one + NADPH -> (5beta,7alpha)-7-hydroxycholestan-3-one + NADP+; progesterone + NADPH + H+ -> pregnan-3,20-dione + NADP+
Cofactors: NADPH
Molecular weight: 65000 Da (recombinant GST-5beta-reductase fusion protein, SDS-PAGE)
Crystal structure: hanging drop vapour diffusion method in 20% (w/v) PEG-4K, 0.1 M sodium cacodylate (pH 6.5), 0.2 M sodium citrate, 0.5 M (NH4)2SO4
Cloning: expressed in Escherichia coli
Purification: glutathione-Sepharose column chromatography and Sephacryl-S100 gel filtration
Names used: 5beta-red; DELTA4-3-ketosteroid 5beta-reductase

Di Costanzo, L.; Drury, J.E.; Penning, T.M.; Christianson, D.W. Crystal structure of human liver DELTA4-3-ketosteroid 5beta-reductase (AKR1D1) and implications for substrate binding and catalysis (2008), J. Biol. Chem., 283, 16830-16839.
Organisms: Homo sapiens
Substrates and products: cortisone + NADPH + H+ -> 5beta-17,21dihydroxy-pregnan-3,11,20-trione + NADP+; progesterone + NADPH + H+ -> 5beta-pregnane-3,20-dione + NADP+; testosterone + NADPH + H+ -> (5beta,17beta)-17-hydroxyandrostan-3-one + NADP+
Cofactors: NADPH
Inhibitors (-): testosterone
Ki: 0.0145 mM for testosterone (in 100 mM potassium phosphate buffer (pH 6.0), at 37°C)
KM: 0.0027 mM for testosterone (in 100 mM potassium phosphate buffer (pH 6.0), at 37°C)
Source tissue: liver
Variants: E120A (mutant is devoid of activity); Y58F (mutant is devoid of activity)
Crystal structure: hanging drop vapour diffusion method, in 0.1 M Tris/HEPES (pH 7.5), 10-20% (w/v) polyethylene glycol 4000, and 10% isopropyl alcohol
Cloning: expressed in Escherichia coli strain C41(DE3)
Purification: Ni2+-Sepharose column chromatography
Names used: AKR1D1; DELTA4-3-ketosteroid 5beta-reductase; steroid 5beta-reductase

Di Costanzo, L.; Penning, T.M.; Christianson, D.W. Aldo-keto reductases in which the conserved catalytic histidine is substituted (2009), Chem. Biol. Interact., 178, 127-133.
Organisms: Digitalis lanata
Natural substrates and products: AKR1D1 catalyzes the stereospecific reduction of the delta4-double-bond of circulating steroid hormones that contain the delta4-3-ketosteroid functionality, e.g. the reduction of testosteron, progesterone and cortisol to yield the corresponding 5-dihydrosteroid; aldo-keto reductases are a major superfamily of monomeric NADPH-dependent carbonyl oxidoreductases, active site contains conserved residues D50, Y55, K84, and H117; the steroid 5beta-reductases catalyze a reaction that is unique in steroid enzymology since the resultant product contains a cis-A/B ring configuration and accordingly contains a 90° bend, the cis-A/B ring configuration is an essential characteristic of cardiac glycosides, e.g. digioxin and bile acids and their precursors; progesterone + NADPH + H+ -> 5beta-pregnane-3,20-dione + NADP+ (stereospecific reduction of the 4-double-bond in cardenolide biosynthesis)
Cofactors: NAD(P)H
Crystal structure: the crystal structure of the 5beta-POR-NADP+ binary complex reveals that 5beta-POR exhibits a characteristic short-chain dehydrogenase fold with an N-terminal domain consisting of a double Rossmann fold for cofactor binding and an insertional domain between strands betaF and betaG of about 100 residues for substrate binding, crystal structure of the 5beta-POR-NADP+ binary complex reveals that the side chain of K147 is found in a similar position to the lysine residue of the YXX(S)K motif in standard short-chain dehydrogenases
Names used: 5beta-POR; AKR1D1; aldo-keto reductase; steroid 5beta-reductase

Thorn, A.; Egerer-Sieber, C.; Jaeger, C.; Herl, V.; Mueller-Uri, F.; Kreis, W.; Muller, Y. The crystal structure of progesterone 5beta-reductase from Digitalis lanata defines a novel class of short chain dehydrogenases/reductases (2008), J. Biol. Chem., 283, 17260-17269.
Organisms: Digitalis lanata
Protein: Q6PQJ9
Substrates and products: progesterone + NADPH + H+ -> 5beta-pregnane-3,20-dione + NADP+
Cofactors: NADPH
KM: 0.12 mM for progesterone (purified wild type enzyme)
Specific activity: 1.89 µmol/min/mg (purified wild type enzyme, using progesterone as substrate)
Variants: Y179A (inactive); Y179F (inactive)
Crystal structure: 5beta-POR, in the presence and absence of the cofactor NADP+, hanging drop vapour diffusion method, using 15% polyethylene glycol 4000, 0.1 M ammonium acetate, and 0.1 M sodium citrate, pH 5.6
Cloning: expressed in Escherichia coli strain M15
Purification: nickel-Sepharose affinity column chromatography and Superdex 75 gel filtration
Names used: 5beta-POR; progesterone 5beta-reductase

Faucher, F.; Cantin, L.; Luu-The, V.; Labrie, F.; Breton, R. Crystal structures of human Delta4-3-ketosteroid 5beta-reductase (AKR1D1) reveal the presence of an alternative binding site responsible for substrate inhibition (2008), Biochemistry, 47, 13537-13546.
Organisms: Homo sapiens
Protein: AKR1D1 (P51857)
Substrates and products: 7alpha,12alpha-dihydroxy-4-cholesten-3-one + NADPH + H+ -> ?; 7alpha-hydroxy-4-cholesten-3-one + NADPH + H+ -> ?; androstenedione + NADPH + H+ -> ?; the large steroid-binding site of this enzyme also contains a subsite in which the androstenedione molecule is bound, steroid-binding cavity structure of h5 beta-red, structure comparison; progesterone + NADPH + H+ -> ?
Cofactors: NADPH
Inhibitors (-): androstenedione (the enzyme is rapidly inhibited by the substrate once its concentration reaches 2times the Km value. Androstenedione completely impedes the passage of another substrate molecule toward the catalytic site); structural features of substrate inhibition of h5beta-red by C19- and C21-steroids, overview; progesterone (the enzyme is rapidly inhibited by the substrate once its concentration reaches 2times the Km value)
KM: Michaelis-Menten kinetics for the reduction of androstenedione, overview; 0.00037 mM for androstenedione (pH 7.4, 37°C, wild-type enzyme); 0.00094 mM for androstenedione (pH 7.4, 37°C, mutant Y132F); 0.01629 mM for androstenedione (pH 7.4, 37°C, mutant V309F)
kcat: 0.013 s-1 for androstenedione (pH 7.4, 37°C, wild-type enzyme); 0.0405 s-1 for androstenedione (pH 7.4, 37°C, mutant Y132F); 0.0425 s-1 for androstenedione (pH 7.4, 37°C, mutant V309F)
kcat/KM: 2.609 mM-1 s-1 for androstenedione (pH 7.4, 37°C, mutant V309F); 35.13 mM-1 s-1 for androstenedione (pH 7.4, 37°C, wild-type enzyme); 43.08 mM-1 s-1 for androstenedione (pH 7.4, 37°C, mutant Y132F)
Variants: V309F (replacement of one of the residues delineating this site by a phenylalanine completely abolishes the enzyme's substrate inhibition, but the catalytic efficiency of the mutated enzyme is similar to that of the wild-type h5beta-red enzyme); Y132F (replacement of one of the residues delineating this site by a phenylalanine completely abolishes the enzyme's substrate inhibition, but the catalytic efficiency of the mutated enzyme is similar to that of the wild-type h5beta-red enzyme)
Subunits: steroid-binding cavity structure of h5 beta-red, structure comparison
pH optimum: 7.3 (assay at)
Temperature optimum: 37 °C (assay at)
Crystal structure: purifed recombinant h5beta-red in ternary complex with NADPH and androstenedione, hanging-drop vapor diffusion technique, 2:1 v/v ratio of protein and well solution, about 5 days, X-ray diffraction structure determination and analysis at 2.0-2.3 A resolution
Cloning: expression of GST-tagged enzyme in Escherichia coli
Purification: recombinant GST-tagged enzyme from Escherichia coli by glutathione affinity and anion exchange chromatography, and gel filtration
Names used: AKR1D1; DELTA4-3-ketosteroid 5beta-reductase; h5beta-red; h5beta-reductase; human 5beta-red belongs to the aldo-keto reductase, AKR, superfamily and is the first member of the 1D subfamily, AKR1D1

Ueki, I.; Kimura, A.; Chen, H.L.; Yorifuji, T.; Mori, J.; Itoh, S.; Maruyama, K.; Ishige, T.; Takei, H.; Nittono, H.; Kurosawa, T.; Kage, M.; Matsuishi, T. SRD5B1 gene analysis needed for the accurate diagnosis of primary 3-oxo-Delta4-steroid 5beta-reductase deficiency (2009), J. Gastroenterol. Hepatol., 24, 776-785.
Organisms: Homo sapiens
Protein: AKR1D1 (P51857) (gene SRD5B1)
Source tissue: liver
Variants: G223E (the naturally occuring mutation of gene SRD5B1 are involved in hyper-3-oxo-DELTA4 bile aciduria from primary 3-oxo-DELTA4-steroid 5beta-reductase deficiency, phenotypes, overview); R217stop (the naturally occuring mutation of gene SRD5B1 are involved in hyper-3-oxo-DELTA4 bile aciduria from primary 3-oxo-DELTA4-steroid 5beta-reductase deficiency, phenotypes, overview)
Cloning: gene SRD5B1, DNA and amino acid sequence determination and analysis of wild-type and mutant enzymes
Names used: 3-oxo-DELTA4-steroid 5beta-reductase; AKR1D1

Di Costanzo, L.; Drury, J.E.; Christianson, D.W.; Penning, T.M. Structure and catalytic mechanism of human steroid 5beta-reductase (AKR1D1) (2009), Mol. Cell. Endocrinol., 301, 191-198.
Organisms: Homo sapiens
Protein: AKR1D1 (P51857)
Reaction and mechanism: 17,21-dihydroxy-5beta-pregnane-3,11,20-trione + NADP+ = cortisone + NADPH + H+ (reaction mechanism, overview); 5beta-cholestan-3-one + NADP+ = cholest-4-en-3-one + NADPH + H+ (reaction mechanism, overview)
Natural substrates and products: cholest-4-en-3-one + NADPH + H+ -> 5beta-cholestan-3-one + NADP+; cortisone + NADPH + H+ -> 17,21-dihydroxy-5beta-pregnane-3,11,20-trione + NADP+; progesterone + NADPH + H+ -> ?; testosterone + NADPH + H+ -> ?
Substrates and products: AKR1D1 catalyzes reduction of DELTA4-ene double bonds in steroid hormones and bile acid precursors. Determination of reaction mechanism by mutational analysis revealing that the 4-pro-R hydride is transferred from the re-face of the nicotinamide ring to C5 of the steroid substrate. E120, a unique substitution in the AKR catalytic tetrad, permits a deeper penetration of the steroid substrate into the active site to promote optimal reactant positioning. It participates with Y58 to create a superacidic oxyanion hole for polarization of the C3 ketone, no role for K87 in the proton relay, overview
Cofactors: NADPH
Variants: determination of AKR1D1 reaction mechanism by mutational analysis revealing that the 4-pro-R hydride is transferred from the re-face of the nicotinamide ring to C5 of the steroid substrate. E120, a unique substitution in the AKR catalytic tetrad, permits a deeper penetration of the steroid substrate into the active site to promote optimal reactant positioning. It participates with Y58 to create a superacidic oxyanion hole for polarization of the C3 ketone, no role for K87 in the proton relay, overview
Crystal structure: enzyme in binary complex with product NADP+, containing two monomers of AKR1D1, each of which consists of a 325-residue polypeptide chain that adopts an (alpha/beta)8-barrel fold, the AKR1D1-NADP+ complex adopts an extended anti-conformation, X-ray diffraction structure determination and analysis at 1.79 A resolution, comparison with other enzyme binary and tertiary ligand complex structures, overview
Names used: AKR1D1; aldoketo reductase 1D1; steroid 5beta-reductase

Palermo, M.; Marazzi, M.G.; Hughes, B.A.; Stewart, P.M.; Clayton, P.T.; Shackleton, C.H. Human Delta4-3-oxosteroid 5beta-reductase (AKR1D1) deficiency and steroid metabolism (2008), Steroids, 73, 417-423.
Organisms: Homo sapiens
Protein: AKR1D1 (P51857)
Function: physiological function (the enzyme is responsible for steroid hormone 5beta-reduction, as well as for cholic acid and chenodeoxycholic bile-acid synthesis)
Variants: P198L (662C -T missense mutation in AKR1D1 causing an almost total absence of 5beta-reduced metabolites of corticosteroids and severely reduced production of 5beta-reduced metabolites of other steroids leading to hepatic failure of the homozygous mutant person, phenotype, overview. Heterozygous persons for the mutation show no phenotype or attenuated 5beta-reduction of cortisol, serum bile acid contents of mutant persons, overview)
Names used: AKR1D1; DELTA4-3-oxosteroid 5beta-reductase

Mindnich, R.; Drury, J.E.; Penning, T.M. The effect of disease associated point mutations on 5beta-reductase (AKR1D1) enzyme function (2011), Chem. Biol. Interact., 191, 250-254.
Organisms: Homo sapiens
Protein: gene AKR1D1
Natural substrates and products: DELTA 4-cholestene-7alpha,12alpha-diol-3-one + NADPH + H+ -> 5beta-cholestane-7alpha,12alpha-diol-3-one + NADP+ (a bile acid intermediate); DELTA4-cholesten-7alpha-ol-3-one + NADPH + H+ -> 5beta-cholestan-7alpha-ol-3-one + NADP+ (a bile acid intermediate); AKR1D1 catalyzes the central 5beta-reduction step and reduces bile acid precursors such as DELTA4-cholesten-7alpha-ol-3-one and DELTA 4-cholestene-7alpha,12alpha-diol-3-one to 5beta-cholestan-7alpha-ol-3-one and 5beta-cholestane-7alpha,12alpha-diol-3-one, respectively
Cofactors: NADPH
Function: evolution (the enzyme is a member of the aldo-keto reductase (AKR) family); malfunction (deficient 5beta-reductase activity can lead to cholestasis and neo-natal liver failure and is often lethal if it remains untreated); physiological function (the human enzyme, AKR1D1, plays an essential role in bile-acid biosynthesis since the 5beta-configuration is required for the emulsifying properties of bile)
Variants: G223E (naturally occuring mutation, identified in patients with functional bile acid deficiency, a non-synonymous point mutations in highly conserved portions of the AKR1D1 gene); L106F (naturally occuring mutation, identified in patients with functional bile acid deficiency, a non-synonymous point mutations in highly conserved portions of the AKR1D1 gene); P133R (naturally occuring mutation, identified in patients with functional bile acid deficiency, a non-synonymous point mutations in highly conserved portions of the AKR1D1 gene. The mutant exhibits reduced Km and kcat with the bile acid intermediate DELTA4-cholesten-7alpha-ol-3-one as substrate reminiscent of uncompetitive inhibition); P198L (naturally occuring mutation, identified in patients with functional bile acid deficiency, a non-synonymous point mutations in highly conserved portions of the AKR1D1 gene); R261C (naturally occuring mutation, identified in patients with functional bile acid deficiency, a non-synonymous point mutations in highly conserved portions of the AKR1D1 gene)
Cloning: recombinant expression of AKR1D1 enzyme mutants in HEK-293 cells only at low levels possible and with low activities
Names used: AKR1D1; steroid 5beta-reductase